Automatic matches of the figure's words to Homo sapiens gene names (unchecked): ACTB, PLXNA2, ACTA2, PRKCB, IL2, VAV3, PRKCD, PRKCE, VAV2, ZAP70, ACTG2, ACTC1, VAV1, PRKD3, PRKCA, PRKCZ, ACTG1, PRKCG, FOSL1, PRKCH, PRKCI, ACTA1, JUNB, JUND, FOS, FOSL2, PRKCQ, JUN, FOSB

Caption: Binding of antigen to the T cell antigen receptor (TCR-CD3) complex results in phosphorylation of several intracellular proteins, followed by the activation of PKCθ and by an increase in the intracellular calcium concentration, which then activates calcium-calmodulin-dependent kinases and phosphatases. Phosphorylation triggers the Zap-70/Vav pathway leading to actin rearrangements and initiates a series of coordinated signals that ensure cell survival and induce cell proliferation and the production of IL-2 through the activation of transcription factors, Oct, NF-κB, AP-1, and NF-AT. PKCθ supports the activation of Oct and in synergy with calcium-activated calcineurin, stimulates the activation of AP-1 and NFAT through the MAPK/JNK pathway. PKCθ also stimulates the translocation of NF-κB from the cytoplasm to the nucleus through activation of the IKKβ subunit. Activation of these transcription factors leads to the production of IL-2, a major cytokine critical for inflammatory responses.
Paper: The emerging role of protein kinase Cθ in cytoskeletal signaling. Izabela Michalczyk, et al. J Leukoc Biol. 2013 Mar;93(3):319-327. PMC3579025, Figure 2
Pathway figure: The role of PKCθ in TCR activation
